Ortholog: cyclo(L-leucyl-L-leucyl) synthase
KEGG ortholog K17485
Symbol: yvmC
EC: 2.3.2.22

[Genes in model organisms]
Bacillus subtilis subsp. subtilis 168: yvmC
